Regulon: SO1578 regulon
Species: Shewanella sp MR-4
Database: RegPrecise 3
Biological process: Glutathione metabolism
Regulator family: TetR
Regulator locus tag: Shewmr4_2694
Regulog: SO1578 - Shewanellaceae
Regulator type: Transcription factor
Regulation mode: repressor
Size: 3 genes in 2 operons
Method: comparative genomics reconstruction; positions are relative to the first gene's start codon

Regulated operons:
Operon SO1577-SO1576
  Site: CTAACCGATCGTTCCGTTAA at -63 (score 6.6)
  SO1577 (Shewmr4_2695): Glutathione S-transferase (EC 2.5.1.18)
  SO1576 (Shewmr4_2696): Glutathione S-transferase (EC 2.5.1.18)
Operon SO1578
  Site: TTAACGGAACGATCGGTTAG at -112 (score 6.6)
  SO1578 (Shewmr4_2694): Transcriptional regulator, TetR family
